miR-154-5p Affects the TGFβ1/Smad3 Pathway on the Fibrosis of Diabetic Kidney Disease via Binding E3 Ubiquitin Ligase Smurf1.
Source: Biofactoid, through Pathway Commons. Organism: Homo sapiens.
These relations were computed from reaction records, so a cited paper may support only one of the underlying steps.

Binary relations derived from the pathway's reactions:
- Found in complexes with one another: SMAD3, TGFB1.

Genes (2): SMAD3, TGFB1